Causal activity model. Organism: Homo sapiens, Mus musculus.

1. cysteine-type endopeptidase activity, enabled by LGMN [direct assay: PMID 9872320]
   input: MPEG1 [PMID 37347855]
   part of: protein maturation [PMID 37347855]
   directly positively regulates (+) step 2 (MPEG1 wide pore channel activity) [direct assay: PMID 37347855]

2. wide pore channel activity, enabled by MPEG1 [direct assay: PMID 31537793]
   input: protein [PMID 37347855]
   occurs in: phagocytic vesicle membrane (part of dendritic cell) [PMID 37347855]
   part of: antigen processing and presentation of exogenous peptide antigen via MHC class I [PMID 37347855]
   provides input for step 3 (Tapbp peptide antigen binding) [direct assay: PMID 37347855]

3. peptide antigen binding, enabled by Tapbp [author statement supported by traceable reference: PMID 12788224]
   part of: antigen processing and presentation of exogenous peptide antigen via MHC class I, TAP-dependent [PMID 9716645]

Gene products: LGMN, MPEG1, Tapbp

Model: MPEG1/perforin-2 forms a pore for to deliver antigens for cross-presentation (Human)